# Phosphoribosylformylglycinamidine cyclo-ligase (gene PURM, UniProt Q6FZK1, HMDBP13472); also called AIR synthase, AIRS, Phosphoribosyl-aminoimidazole synthetase

Organism: Bartonella quintana str. Toulouse
EC: 6.3.3.1
Domains: AIRS (PF00586), AIRS_C (PF02769)

## Pathways
Biosynthesis of secondary metabolites (map01110); IMP biosynthesis via de novo pathway; Purine metabolism (map00230)

## Associated metabolites
Acetamidine

## Gene Ontology
Biological process: 'de novo' IMP biosynthetic process
Cellular component: cytoplasm
Molecular function: ATP binding; phosphoribosylformylglycinamidine cyclo-ligase activity

## References
PMID 15210978